# CD22
Type: protein
Organism: Homo sapiens
Identifier: P20273
Protein name: B-cell receptor CD22

Curated causal relations that act on it:
ST6GAL1 (Beta-galactoside alpha-2,6-sialyltransferase 1) down-regulates the activity of CD22 by glycosylation at Asn101 (FLGDKNKnCTLSIHP).
  Evidence (PMID 8702538; in vitro): CD22-ligand interaction is regulated by the activity of a b-galactoside a2,6- sialyltransferase that can inactivate CD22-mediated binding by sialylating the CD22 receptor itself. These observations suggest that N-linked glycosylation sites on the CD22 molecule may play a role in the regulation of CD22-mediated adhesion.

LYN (Tyrosine-protein kinase Lyn) down-regulates the activity of CD22 by phosphorylation.
  Evidence (PMID 32323266; Homo sapiens, B-lymphocyte): LYN is a BCR-associated SRC kinase involved in the positive regulation of BCR, but it also functions as a negative regulator by phosphorylating the immunoreceptor tyrosine-based inhibitory motifs (ITIMs) of CD22.